Curated chemical-gene interactions, Comparative Toxicogenomics Database
Organism: Mus musculus

The compound results in increased expression of mRNA:
- Aadacl2fm2, Asb14, Cldn34-ps, Cnga1, Cntnap4, Crlf1, Cylc2, Fhl3, Foxd1, Foxp1, Fut2, Gsdma, Kif23, Kif6, Kndc1, Lynx1, Mageb16-ps1, Map3k13, Mgat4d, Mrtfb, Or8h10, Parp11, Pde3a, Platr10, Pramel13, Sox5it, Sprr1a, Sprr2g, Tas2r121, Vmn1r235, Vmn1r82, Vmn2r16, Vmn2r39, Vmn2r58, Vmn2r-ps104, Zscan4f (PMID 33989918)
- Adgre1, Ccr5, Cd3e, Chat, Il6, Ins2, Itgam, Krt1, Lyve1, Miox, Nefh, Pou4f2, Slc17a7 (PMID 37964943)
- Ccl7, Clec4e, Clec4n, Cxcl2, Ghsr, Ms4a7, Nxph1 (PMID 39986567)
- Atg14, Bax, Cat, Gpx3, Sod2 (PMID 31082581)

The compound results in decreased expression of mRNA:
- Ankrd22, Apol10b, Armc2, Asprv1, Cck, Cfd, Chi3l1, Chil3, Clec4e, Csta2, Cstdc4, Cstdc5, Cstdc6, Ctsg, Cxcl13, Dmbt1, F13a1, Hs3st2, Irak3, Itln1, Itlnb, Lcp2, Ltf, Mab21l4, Mmp8, Mmp9, Mpo, Mrgpra2a, Mrgpra2b, Mrgpra5, Ms4a3, Ngp, Orm1, Padi4, Plac1, Plpbp, Ppm1n, Prok2, Raver2, Sgcg, Stfa1, Stfa2, Stfa2l1, Stfa3, Trem3, Trpm1, Zfp811 (PMID 33989918)
- Or51f1e, Or6c2, Spink11, Tph1 (PMID 39986567)
- Aqp1, Myh6, Th (PMID 37964943)
- Fabp4, Lpl, Plin1 (PMID 38388800)

The compound results in increased expression of protein:
- Atg12, Bax, H2ax (PMID 31082581)

The compound results in decreased expression of protein:
- Bcl2 (PMID 31082581)
- Fabp4 (PMID 38388800)

The compound results in increased cleavage of protein:
- Casp3 (PMID 31082581)

The compound results in increased activity of protein:
- Gpt (PMID 33989918)

Effects on cell and tissue processes:
- the compound results in increased apoptotic process, in Oocytes (PMID 31082581)
- the compound affects ATP metabolic process, in Embryo, Mammalian (PMID 39986567)
- [the compound affects ATP metabolic process] which results in decreased abundance of Adenosine Triphosphate, in Embryo, Mammalian (PMID 39986567)
- the compound results in decreased blastocyst formation, in Embryo, Mammalian (PMID 39986567)
- [the compound results in decreased embryo development] which results in decreased blastocyst formation, in Embryo, Mammalian (PMID 39986567)
- the compound results in decreased cellular metabolic process, in Hepatocytes, Cells, Cultured (PMID 33989918)
- the compound results in increased cellular response to DNA damage stimulus, in Oocytes (PMID 31082581)
- the compound affects chromosome localization, in Oocytes (PMID 31082581)
- [the compound affects meiotic spindle organization] which affects chromosome localization, in Oocytes (PMID 31082581)
- the compound results in increased detection of oxidative stress, in Embryo, Mammalian (PMID 39986567)
- [the compound results in increased detection of oxidative stress] which results in increased abundance of Reactive Oxygen Species, in Embryo, Mammalian (PMID 39986567)
- [the compound results in increased detection of oxidative stress] which results in increased abundance of Superoxides, in Embryo, Mammalian (PMID 39986567)
- [the compound results in increased detection of oxidative stress] which results in increased DNA catabolic process, endonucleolytic, in Embryo, Mammalian (PMID 39986567)
- [[the compound results in increased detection of oxidative stress] which results in increased DNA catabolic process, endonucleolytic] which results in increased expression of H2AX protein, in Embryo, Mammalian (PMID 39986567)
- the compound results in increased DNA catabolic process, endonucleolytic, in Embryo, Mammalian (PMID 39986567)
- [the compound results in increased DNA catabolic process, endonucleolytic] which results in increased expression of H2AX protein, in Embryo, Mammalian (PMID 39986567)
- the compound results in decreased embryo development, in Embryo, Mammalian (PMID 39986567)
- the compound results in increased epididymis development, in Epididymis (PMID 28248286)
- the compound results in decreased histone H3-K27 acetylation, in Embryo, Mammalian (PMID 39986567)
- [the compound affects regulation of histone H3-K27 methylation] which results in decreased histone H3-K27 trimethylation, in Embryo, Mammalian (PMID 39986567)
- the compound results in decreased histone H3-K27 trimethylation, in Embryo, Mammalian (PMID 39986567)
- the compound results in decreased histone H3-K9 acetylation, in Embryo, Mammalian (PMID 39986567)
- the compound results in decreased histone H3-K9 trimethylation, in Embryo, Mammalian (PMID 39986567)
- the compound results in increased lactate dehydrogenase activity, in Hepatocytes, Cells, Cultured, Extracellular Fluid (PMID 33989918)
- the compound results in increased L-aspartate:2-oxoglutarate aminotransferase activity, in Serum (PMID 33989918)
- the compound results in increased leukocyte migration involved in inflammatory response, in Liver (PMID 33989918)
- the compound results in decreased luteinization, in Ovary (PMID 28248286)
- the compound results in decreased maternal process involved in female pregnancy, in Body Regions (PMID 28248286)
- the compound affects meiotic spindle organization, in Oocytes (PMID 31082581)
- the compound affects mitochondrion localization, in Embryo, Mammalian, Mitochondria (PMID 39986567)
- the compound results in decreased mRNA transcription, in Embryo, Mammalian (PMID 39986567)
- the compound results in increased ovarian follicle atresia, in Ovarian Follicle (PMID 31082581)
- the compound results in decreased polar body extrusion after meiotic divisions, in Oocytes (PMID 31082581)
- the compound results in decreased positive regulation of ovarian follicle development, in Ovary (PMID 28248286)
- the compound results in increased reactive oxygen species biosynthetic process, in Oocytes (PMID 31082581)
- [the compound results in increased reactive oxygen species biosynthetic process] which results in increased abundance of Reactive Oxygen Species, in Oocytes (PMID 31082581)
- the compound affects regulation of histone H3-K27 methylation, in Embryo, Mammalian (PMID 39986567)
- the compound affects regulation of mitochondrial membrane potential, in Oocytes, Mitochondria (PMID 31082581)
- the compound affects regulation of mitochondrial membrane potential, in Embryo, Mammalian, Mitochondria (PMID 39986567)
- the compound results in increased seminal vesicle development, in Seminal Vesicles (PMID 28248286)
- the compound affects stem cell differentiation, in Embryo, Mammalian, Stem Cells, Cells, Cultured (PMID 37964943)
- the compound results in increased superoxide anion generation, in Embryo, Mammalian, Mitochondria (PMID 39986567)
- [the compound results in increased superoxide anion generation] which results in increased abundance of 5-(6'-triphenylphosphoniumhexyl)-5,6-dihydro-6-phenyl-3,8-phenanthridinediammine, in Embryo, Mammalian, Mitochondria (PMID 39986567)
- the compound inhibits the reaction [Estradiol results in increased uterus development], in Uterus (PMID 28248286)
- the compound results in decreased uterus development, in Uterus (PMID 28248286)
- the compound results in increased vacuole organization, in Liver, Cytoplasm (PMID 33989918)
- the compound results in increased vasodilation, in Liver, Blood Vessels (PMID 33989918)

Compound: fluorene-9-bisphenol (MeSH C000655605)
